# Cdc42-Par6b-Par3-Prkci complex

Organism: Mus musculus
Source: CORUM
Cell line: COS-7 cells
Purification: anti tag coimmunoprecipitation
Reference: PMID 10934474

The results indicate that Cdc42, in the GTP-bound state, links to the Par3-PKC-lambda/iota complex through Par6.

Subunits (4):
- Pard3 (par-3 family cell polarity regulator): Partitioning defective 3 homolog
- Prkci (protein kinase C, iota): Protein kinase C iota type
- Pard6b (par-6 family cell polarity regulator beta): Partitioning defective 6 homolog beta
- Cdc42 (cell division cycle 42): Cell division control protein 42 homolog

Functions: small GTPase mediated signal transduction; anisotropic cell growth; axis specification; cell-cell junction assembly; cell junction
